Transcription factor: BCLAF1 (BCL2 associated transcription factor 1)
Species: Homo sapiens
Database: CollecTRI
Content: signed transcription factor to target gene interactions collected from curated and text-mined resources

Activated targets (1):
- TP53 (tumor protein p53): ExTRI, GOA, SIGNOR; PMID 17938203

Targets with no sign in the literature, counted as activated by default (8):
- ERCC3 (ERCC excision repair 3, TFIIH core complex helicase subunit): ExTRI; PMID 7587084
- EPHB2 (EPH receptor B2): ExTRI; PMID 17312387
- RRAS2 (RAS related 2): ExTRI; PMID 17312387
- BCLAF1 (BCL2 associated transcription factor 1): ExTRI; PMID 21454709
- IRAG1 (inositol 1,4,5-triphosphate receptor associated 1): ExTRI; PMID 17312387
- MADCAM1 (mucosal vascular addressin cell adhesion molecule 1): ExTRI; PMID 17312387
- SIRT1 (sirtuin 1): ExTRI; PMID 21454709
- HPSE2 (heparanase 2 (inactive)): ExTRI; PMID 17312387
